Relations of Homo sapiens RRM2B in PhosphoSitePlus, through Pathway Commons

RRM2B has its phosphorylation controlled by ATM [PMID 19015526].